# C4 dicarboxylate / C4 monocarboxylate transporter DauA (Putative sulfate transporter ychM, ychM, UniProt P0AFR2)

Organism: Escherichia coli K-12

## Function
Involved in secondary active sulfate transmembrane transporter activity. Possible sulfate transporter.

## Transport
L-Aspartic acid: Periplasmic Space => Cytosol; transporter in Inner Membrane